ZNF8 (zinc finger protein 8)
Homo sapiens, CollecTRI2

Regulator class: DNA-binding transcription factor
Content: signed links from curated resources and from text mining of abstracts (ExTRI2); counts in brackets are statements of an increase or a decrease

Activated targets (1):
- ENTPD3 (ectonucleoside triphosphate diphosphohydrolase 3): ExTRI2; PMID 34218253

Repressed targets (2):
- BMP1 (bone morphogenetic protein 1): NTNU Curated; PMID 12370310
- TGFB1 (transforming growth factor beta 1): ExTRI2, NTNU Curated (0 up, 2 down); PMID 12370310
